didymin
Rattus norvegicus, Comparative Toxicogenomics Database, MeSH C552234

Effects on cell and tissue processes:
- didymin results in decreased alditol:NADP+ 1-oxidoreductase activity, in Lens, Crystalline (PMID 30928401)
